Left side:
- 1,2,3-tributanoylglycerol [tributyrin]: CHEBI:35020; formula C15H26O6, charge 0; SMILES CCCC(=O)OCC(COC(=O)CCC)OC(=O)CCC
- H2O [water]: CHEBI:15377; formula H2O, charge 0; SMILES O
Right side:
- dibutanoylglycerol [dibutyrin]: CHEBI:76478; formula C11H20O5, charge 0; SMILES [1*]OC(CO[2*])COC(=O)CCC
- butanoate [butyrate]: CHEBI:17968; formula C4H7O2, charge -1; SMILES CCCC(=O)[O-]
- H(+) [hydron]: CHEBI:15378; formula H, charge 1; SMILES [H+]
Reaction SMILES (left to right): CCCC(=O)OCC(COC(=O)CCC)OC(=O)CCC.[H]O[H]>>[1*]OC(CO[2*])COC(=O)CCC.CCCC(=O)[O-].[H+]
Status: approved, chemically balanced.

Enzymes curated in Swiss-Prot (41 proteins, 17 organisms):
- Arabidopsis thaliana (Mouse-ear cress): LIP1, Triacylglycerol lipase 1 (Q71DJ5; physiological direction left-to-right; experimental; PMID:16226259)
- Cavia porcellus (Guinea pig): LPL, Lipoprotein lipase (P11153; physiological direction left-to-right; by similarity); PNLIP, Pancreatic triacylglycerol lipase (P50903; physiological direction left-to-right; by similarity); PNLIPRP2, Pancreatic lipase-related protein 2 (P81139; physiological direction left-to-right; experimental; PMID:8939760)
- Homo sapiens (Human): LPL, Lipoprotein lipase (P06858; physiological direction left-to-right; experimental; PMID:7592706); LIPC, Hepatic triacylglycerol lipase (P11150; physiological direction left-to-right; experimental; PMID:7592706); PNLIP, Pancreatic triacylglycerol lipase (P16233; physiological direction left-to-right; experimental; PMID:25862608); PNLIPRP2, Pancreatic lipase-related protein 2 (P54317; physiological direction left-to-right; experimental; PMID:15287741, PMID:17401110, PMID:18702514, PMID:21652702, PMID:26494624); LIPG, Endothelial lipase (Q9Y5X9; physiological direction left-to-right; experimental; PMID:12032167)
- Mus musculus (Mouse): Lpl, Lipoprotein lipase (P11152; physiological direction left-to-right; by similarity); Pnliprp2, Pancreatic lipase-related protein 2 (P17892; physiological direction left-to-right; experimental; PMID:21382969); Lipc, Hepatic triacylglycerol lipase (P27656; physiological direction left-to-right; by similarity); Pnlip, Pancreatic triacylglycerol lipase (Q6P8U6; physiological direction left-to-right; by similarity); Lipg, Endothelial lipase (Q9WVG5; physiological direction left-to-right; by similarity)
- Mycobacterium tuberculosis (strain ATCC 25618 / H37Rv): lipY, Triacylglycerol lipase (I6Y2J4; experimental; PMID:29986895, PMID:31034693); Rv1075c, GDSL-like esterase Rv1075c (O53423; experimental; PMID:31001637); lipN, Carboxylic ester hydrolase LipN (P95125; experimental; PMID:26212120); nlhH, Carboxylesterase NlhH (P9WK87; physiological direction left-to-right; experimental; PMID:15373841)
- Myocastor coypus (Coypu) (Mus coypus): PNLIPRP2, Pancreatic lipase-related protein 2 (Q64424; physiological direction left-to-right; experimental; PMID:8130186); PNLIP, Pancreatic triacylglycerol lipase (Q64425; physiological direction left-to-right; by similarity)
- Rattus norvegicus (Rat): Lipc, Hepatic triacylglycerol lipase (P07867; physiological direction left-to-right; by similarity); Pnlip, Pancreatic triacylglycerol lipase (P27657; physiological direction left-to-right; by similarity); Pnliprp2, Pancreatic lipase-related protein 2 (P54318; physiological direction left-to-right; experimental; PMID:8656075); Lpl, Lipoprotein lipase (Q06000; physiological direction left-to-right; by similarity); Lipg, Endothelial lipase (Q8VBX1; physiological direction left-to-right; by similarity)
- Saccharomyces cerevisiae (strain ATCC 204508 / S288c) (Baker's yeast): TGL2, Triacylglycerol lipase 2 (P54857; physiological direction left-to-right; experimental; PMID:19959834)
- Sus scrofa (Pig): PNLIPRP2, Pancreatic lipase-related protein 2 (D7EZN2; physiological direction left-to-right; experimental; PMID:23770034); PNLIP, Pancreatic triacylglycerol lipase (P00591; physiological direction left-to-right; by similarity); LPL, Lipoprotein lipase (P49923; physiological direction left-to-right; by similarity)
- Bos taurus (Bovine): PNLIPRP2, Pancreatic lipase-related protein 2 (A5PK46; physiological direction left-to-right; by similarity); LPL, Lipoprotein lipase (P11151; physiological direction left-to-right; by similarity); LIPC, Hepatic triacylglycerol lipase (Q3SZ79; physiological direction left-to-right; by similarity)
- Equus caballus (Horse): PNLIP, Pancreatic triacylglycerol lipase (P29183; physiological direction left-to-right; by similarity)
- Felis catus (Cat) (Felis silvestris catus): LPL, Lipoprotein lipase (P55031; physiological direction left-to-right; by similarity); PNLIP, Pancreatic triacylglycerol lipase (P83629; physiological direction left-to-right; by similarity)
- Gallus gallus (Chicken): LPL, Lipoprotein lipase (P11602; physiological direction left-to-right; by similarity)
- Ictidomys tridecemlineatus (Thirteen-lined ground squirrel) (Spermophilus tridecemlineatus): PNLIP, Pancreatic triacylglycerol lipase (O88354; physiological direction left-to-right; by similarity)
- Oryctolagus cuniculus (Rabbit): LIPC, Hepatic triacylglycerol lipase (O46559; physiological direction left-to-right; by similarity); PNLIP, Pancreatic triacylglycerol lipase (Q02157; physiological direction left-to-right; by similarity)
- Ovis aries (Sheep): LPL, Lipoprotein lipase (Q29524; physiological direction left-to-right; by similarity)
- Papio anubis (Olive baboon): LPL, Lipoprotein lipase (P49060; physiological direction left-to-right; by similarity)

Literature: PMID:15373841, PMID:15287741, PMID:19959834, PMID:8448074, PMID:7592706, PMID:17401110, PMID:26212120, PMID:25862608, PMID:26494624, PMID:21382969, PMID:23770034, PMID:16226259, PMID:11029590, PMID:12032167

These participants make up RHEA:40475: 1,2,3-tributanoylglycerol + H2O = dibutanoylglycerol + butanoate + H(+)
Gene Ontology function: GO:0004806 triacylglycerol lipase activity
Specific form of: a triacylglycerol + H2O = a diacylglycerol + a fatty acid + H(+) (RHEA:12044)
